MNXR150160: tryptophan N-monooxygenase

Reaction: (E)-(indol-3-yl)acetaldehyde oxime + CO2 + 2 an oxidized flavin + 3 H2O = 2 a reduced flavin + 2 O2 + L-tryptophan
Not balanced or not checked.
Compounds:
- (E)-(indol-3-yl)acetaldehyde oxime (MNXM1364301; chebi:17545), C10H10N2O, charge 0, SMILES O/N=C/CC1=CNC2=C1C=CC=C2
- CO2 (MNXM13; chebi:16526), CO2, charge 0, SMILES O=C=O
- an oxidized flavin (MNXM729100; chebi:60531), C12H8N4O2*, charge -1, SMILES [*]N1C2=CC(C)=C(C)C=C2N=C2C(=O)[N-]C(=O)N=C21
- H2O (WATER; mnx:WATER), H2O, charge 0, SMILES [H]O[H]
- a reduced flavin (MNXM728238; chebi:62787), C12H11N4O2*, charge 0, SMILES [*]N1C2=CC(C)=C(C)C=C2NC2=C1NC(=O)NC2=O
- O2 (MNXM735438; chebi:15379), O2, charge 0, SMILES O=O
- L-tryptophan (MNXM741553; chebi:57912), C11H12N2O2, charge 0, SMILES [NH3+][C@@H](CC1=CNC2=C1C=CC=C2)C(=O)[O-]
EC numbers: 1.14.14.156 (tryptophan N-monooxygenase)

The same reaction in each source database:
- MetaCyc RXN-1402: L-tryptophan + 2 a reduced [NADPH-hemoprotein reductase] + 2 dioxygen => (E)-(indol-3-yl)acetaldehyde oxime + 2 an oxidized [NADPH-hemoprotein reductase] + 3 H2O + CO2
